Signaling by WNT in cancer

Organism: Homo sapiens
Source: Reactome R-HSA-4791275

The WNT signaling pathway has been linked with cancer ever since the identification of the first WNT as a gene activated by integration of mouse mammary tumor virus proviral DNA in virally-induced breast tumors (Nusse et al, 1984). The most well known example of aberrant WNT signaling in cancer is in colorectal cancer, where an activating mutation in a WNT pathway component is seen in 90% of sporadic cases. Inappropriate WNT pathway activation has also been implicated in most other solid human cancers but is not always associated with mutations in WNT pathway components (reviewed in Polakis, 2012).
Both tumor suppressors and oncogenes have been identified in the so-called canonical WNT pathway, which regulates WNT-dependent transcription by promoting the degradation of beta-catenin in the absence of ligand (reviewed in Polakis, 2012). Loss-of-function mutations in the destruction complex components APC, Axin and AMER1 and gain-of-function mutations in beta-catenin itself cause constitutive signaling and are found in cancers of the intestine, kidney, liver and stomach, among others (Polakis, 1995; Segiditsas and Tomlinson, 2006; Peifer and Polakis, 2000; Laurent-Puig et al, 2001; Liu et al, 2000; Satoh et al, 2000; Major et al, 2007; Ruteshouser et al, 2008). WNTs and WNT pathway components are also frequently over- or under-expressed in various cancers, and these changes are correlated with epigenetic regulation of promoter activity. In some contexts, both the canonical and non-canonical WNT signaling, which governs processes such as cell polarity and morphogenesis, may also contribute to tumor formation by promoting cell migration, invasiveness and metastasis.
Evidence (PubMed): 6318122, 17143297, 7749328, 10700176, 18311776, 22438566, 10733430, 17510365, 11375957

Part of: Diseases of signal transduction by growth factor receptors and second messengers
Sub-pathways:
- Signaling by APC mutants
- Signaling by AXIN mutants
- LGK974 inhibits PORCN
- Signaling by AMER1 mutants
- Signaling by TCF7L2 mutants
- Signaling by CTNNB1 phospho-site mutants
- XAV939 stabilizes AXIN
- Signaling by LRP5 mutants
- Signaling by GSK3beta mutants
- Signaling by RNF43 mutants

Participating genes (sub-pathways included) (34): AMER1, APC, AXIN1, CSNK1A1, CTBP1, CTBP2, CTNNB1, DKK1, DKK2, DKK4, FZD4, FZD5, FZD6, FZD8, GSK3B, KREMEN1, KREMEN2, LRP5, LRP6, PORCN, PPP2CA, PPP2CB, PPP2R1A, PPP2R1B, PPP2R5A, PPP2R5B, PPP2R5C, PPP2R5D, PPP2R5E, RNF43, TCF7L2, TNKS, TNKS2, WNT3A